抗表皮生长因子受体和抗血管内皮生长因子药物在非小细胞肺癌治疗中的作用
抗表皮生长因子受体和抗血管内皮生长因子药物在非小细胞肺癌治疗中的作用. Corey LANGER, et al. Zhongguo Fei Ai Za Zhi. 2010 Sep 20;13(9):C10-C22. PMC6134417, F1

EGFR和VEGFR激活的下游信号转导和生物过程以及抑制这些信号通路组分的靶向治疗。肿瘤细胞中EGFR的激活会引起受体激酶区域内酪氨酸残基的磷酸化以及后续的Ras/Raf/MAPK或PI3K/Akt/mTOR通路的激活，这将导致血管生成、细胞增殖、生长、转移和粘附相关基因的核激活。其它生长因子受体通路（如IGF-1R）的激活亦可通过PI3K和其它下游组分而传递信号，进而导致基因转录。内皮细胞中VEGFR的激活亦可活化Ras/Raf/MAPK通路，并调节基因表达和细胞存活。有两种策略可抑制EGFR介导的信号：可与细胞内激酶区域结合的小分子TKI（如，厄洛替尼和吉非替尼）或可结合于细胞外并阻止配体结合的单克隆抗体，如西妥昔单抗。可与VEGF配体直接结合并阻止受体激活的抗VEGF抗体（如，贝伐珠单抗）或VEGFR的小分子TKI（如，舒尼替尼和索拉非尼）亦可同样抑制VEGF介导的下游信号。Signal transduction and biologic processes downstream of egfr and vegfr activation and targeted therapies that inhibit components of these signaling pathways. Activation of EGFR on tumor cells leads to phosphorylation of tyrosine residues in the kinase domain of the receptor and subsequent activation of the Ras/Raf/MAPK or the PI3K/Akt/mTOR pathways, resulting in nuclear activation of genes related to angiogenesis, cell proliferation, growth, metastasis, and adhesion. Activation of other growth factor receptor pathways (eg, IGF-1R) also signal via PI3K and other downstream components, resulting in gene transcription. Activation of VEGFR on endothelial cells also activates the Ras/Raf/MAPK pathway and regulates gene expression and survival. Two strategies are available to inhibit EGFR-mediated signaling: small-molecule TKIs (eg, erlotinib and gefitinib) that bind to the intracellular kinase domain or monoclonal antibodies such as cetuximab, which bind extracellularly and prevent ligand binding. VEGF-mediated downstream signaling can be similarly abrogated via anti-VEGF antibodies (eg, bevacizumab), which bind directly to the VEGF ligand and prevent receptor activation, or by small-molecule TKIs (eg, sunitinib and sorafenib) of the VEGFR.

Text mining of the figure suggests these Homo sapiens genes: 100187907, IGF1R, EGFR, MTOR
